BioModels BIOMD0000000684: Wodarz2003 Immunological Memory

Organism: Homo sapiens
Publication: PMID 13678598
Annotated as: GO:0002250

This a model from the article:
Evolution of immunological memory and the regulation of competition between pathogens.
Wodarz D. Curr Biol 2003 Sep 16;13(18):1648-52 13678598 ,
Abstract:
Memory is a central characteristic of immune responses. It is defined as an elevated number of specific immune cells that remain after resolution of infection and can protect the host against reinfection. The evolution of immunological memory is subject to debate. The advantages of memory discussed so far include protection from reinfection, control of chronic infection, and the transfer of immune function to the next generation. Mathematical models are used to identify a new force that can drive the evolution of immunological memory: the duration of memory can regulate the degree of competition between different pathogens. While a long duration of memory provides lasting protection against reinfection, it may also allow an inferior pathogen species to persist. This can be detrimental for the host if the inferior pathogen is more virulent. On the other hand, a shorter duration of memory ensures that an inferior pathogen species is excluded. This can be beneficial for the host if the inferior pathogen is more virulent. Thus, while in the absence of pathogen diversity memory is always expected to evolve to a long duration, under specific circumstances, memory can evolve toward shorter durations in the presence of pathogen diversity.
This model was taken from the CellML repository and automatically converted to SBML.
The original model was: Wodarz D. (2003) - version=1.0
The original CellML model was created by:
Catherine Lloyd
The University of Auckland

Compartments: population (size 1) 

Rules and equations
- H = S + I_1 + R_1 + I_2 + R_2 + I_12 + I_21 + R_12
- P = P_1 + P_2
- log_P2 = log10(P_2) / log10(10)
- G = 1 / g
- log_P1 = log10(P_1) / log10(10)
- d(S)/dt = r * H / (epsilon * H + 1) - d * S - beta_1 * S * P_1 - beta_2 * S * P_2 + g * (R_1 + R_2 + R_12)
- d(I_1)/dt = beta_1 * S * P_1 - a_1 * I_1 - alpha_1 * I_1
- d(I_2)/dt = beta_2 * S * P_2 - a_2 * I_2 - alpha_2 * I_2
- d(I_12)/dt = beta_2 * R_1 * P_2 - a_2 * I_12 - alpha_2 * I_12
- d(I_21)/dt = beta_1 * R_2 * P_1 - a_1 * I_21 - alpha_1 * I_21
- d(R_1)/dt = alpha_1 * I_1 - d * R_1 - g * R_1 - beta_2 * R_1 * P_2
- d(R_2)/dt = alpha_2 * I_2 - d * R_2 - g * R_2 - beta_1 * R_2 * P_1
- d(R_12)/dt = alpha_2 * I_12 + alpha_1 * I_21 - d * R_12 - g * R_12
- d(P_1)/dt = k_1 * (I_1 + I_21) - u * P_1
- d(P_2)/dt = k_2 * (I_2 + I_12) - u * P_2

Parameters
S = 100; r = 0.5; epsilon = 0.1; I_1 = 0; I_2 = 0; I_12 = 0; I_21 = 0; R_1 = 0; R_2 = 0; R_12 = 0; P_1 = 0.1; k_1 = 0.1
P_2 = 0.1; k_2 = 0.1; g = 0.01; beta_1 = 1; alpha_1 = 0.1; beta_2 = 1; alpha_2 = 0.1; a_1 = 0.03; a_2 = 1; d = 0.01; u = 0.5